SynGO synapse annotation of Capn1
Organism: Rattus norvegicus
Type: Gene Ontology causal activity model
Rationale: Figure 1: the antibody recognized only one polypeptide specific for calpain 1 on SDS-PAGE from rat brain. No signal was found for calpain 2 Figure 2: the antibody was effective in blocking the activity of brain calpain 1, but was about ten-fold less potent to inhibit brain calpain 2 activity. Figure 7: immunoEM for calpain 1 in rat brains showed localization to postsynaptic densities and spines. "Fewer immunoreactive axons were observed within the gray matter, and the staining of presynaptic terminals was relatively rare (see Fig. 6C). Where present, reaction product was deposited within the spaces between the synaptic vesicles" Furthermore, calpain 1 was observed in dendrites (Fig. 6), axons (Fig. 5), cell bodies (Fig. 4), mitochondria (Fig. 4, 5B), glia (Fig. 3).. Experimental description: M&M: "Adult male Sprague-Dawley rats (n=20) were used"

Annotated activities:
1. activity of Capn1 [electron microscopy, immunodetection assay: PMID 2843999]
   occurs in: postsynaptic density [PMID 2843999]

Gene products: Capn1